Organism: Homo sapiens

Steps, following the curated links (steps without a link are placed after those that make their inputs):

Step 1: pp1a forms a dimer
In the host cell cytosol the pp1a polyprotein spontaneously dimerizes. This temporary dimer has weak protease activity (Chen et al, 2010).
2 pp1a -> pp1a dimer
Location: cytosol
Where:
  pp1a dimer = complex of 2 pp1a
PMID: 27799534, 21203998
Follows, from another pathway: mRNA1 is translated to pp1a
Leads to: step 2

Step 2: pp1a cleaves itself
The crucial step of autocleavage of pp1a involves the formation of an "intermediate" pp1a dimer which has weak protease activity. This "embedded" 3CLp liberates itself by cleaving the ends off its monomer in trans. Only after that the cleaved 3CLp forms a dimer, the most efficient form of the enzyme (Hsu et al, 2005; Chen et al, 2010; Muramatsu et al, 2016).
2 H2O + pp1a -> pp1a-nsp6-11 + 3CL-PRO (1a) + pp1a-nsp1-4
Location: cytosol
Enzyme or catalyst: pp1a dimer, cysteine-type endopeptidase activity (EC 3.4.22.-)
PMID: 27799534, 15788388, 21203998
Leads to: step 3

Step 3: 3CLp forms a homodimer
The main protease has no post-translational modifications. Most of it is in monomeric form, but only the dimer shows cysteine endopeptidase activity (Sun et al, 2003; Fan et al, 2004)
2 nsp5 -> 3CLp dimer
Location: cytosol
Where:
  nsp5 = any of 3CL-PRO (1a), 3CL-PRO (rep)
  3CLp dimer = complex of 2 nsp5
PMID: 14965777, 14561748
Leads to: step 5, step 4, step 6

Step 4: 3CLp cleaves pp1a
Main protease cleaves all cleavage sites of pp1a and ppa1b starting with nsp4/5, thus cleaving itself, and all the cytosolic RTC proteins (Fan et al, 2004)
2 H2O + pp1a -> pp1a-nsp6-11 + 3CL-PRO (1a) + pp1a-nsp1-4
Location: cytosol
Enzyme or catalyst: 3CLp dimer, cysteine-type endopeptidase activity (EC 3.4.22.-)
Negative regulators: 3CLp dimer:α-Ketoamides
Where:
  3CLp dimer:α-Ketoamides = complex of 3CLp inhibitors, 3CLp dimer
  3CLp inhibitors = any of victrelis, ebselen, PF-00835231, nirmatrelvir, compound 11r, compound 13b, baicalein, baicalin, narlaprevir, simeprevir, suramin, telaprevir, mefloquine, nelfinavir, vaniprevir
  victrelis = boceprevir [Guide to Pharmacology:7876]
  ebselen = ebselen [Guide to Pharmacology:10583]
  PF-00835231 = PF-00835231 [Guide to Pharmacology:11250]
  nirmatrelvir = nirmatrelvir [Guide to Pharmacology:11503]
  compound 11r = compound 11r [Guide to Pharmacology:10705]
  compound 13b = compound 13b [Guide to Pharmacology:10720]
  baicalein = baicalein [Guide to Pharmacology:5144]
  baicalin = baicalin [Guide to Pharmacology - Ligands:13076]
  narlaprevir = narlaprevir [Guide to Pharmacology:11572]
  simeprevir = simeprevir [Guide to Pharmacology:7367]
  suramin = suramin [Guide to Pharmacology:1728]
  telaprevir = telaprevir [Guide to Pharmacology:7871]
  mefloquine = mefloquine [Guide to Pharmacology:4252]
  nelfinavir = nelfinavir [Guide to Pharmacology:11090]
  vaniprevir = vaniprevir [Guide to Pharmacology:11570]
PMID: 14561748
Leads to: step 13, step 5, step 7

Step 5: 3CLp cleaves nsp6-11
Main protease cleaves all cleavage sites of pp1a and ppa1b starting with nsp4/5, thus cleaving itself, and all the cytosolic RTC proteins (Fan et al, 2004)
Main protease cleaves all cleavage sites of pp1a and ppa1b starting with nsp4/5, thus cleaving itself, and all the cytosolic RTC proteins (Fan et al, 2004)
pp1a-nsp6-11 [cytosol] + 2 H2O [cytosol] -> nsp6 (1a) [endoplasmic reticulum membrane] + nsp7 (1a) [cytosol] + nsp11 (1a) [cytosol] + nsp10 (1a) [cytosol] + nsp9 (1a) [cytosol] + nsp8 (1a) [cytosol]
Enzyme or catalyst: 3CLp dimer [cytosol], cysteine-type endopeptidase activity (EC 3.4.22.-)
Negative regulators: 3CLp dimer:α-Ketoamides [cytosol]
PMID: 14561748
Leads to: step 13

Step 6: 3CLp cleaves pp1ab
Main protease cleaves all cleavage sites of pp1a and ppa1b starting with nsp4/5, thus cleaving itself, and all the cytosolic RTC proteins (Fan et al, 2004)
Main protease cleaves all cleavage sites of pp1a and ppa1b starting with nsp4/5, thus cleaving itself, and all the cytosolic RTC proteins (Fan et al, 2004)
11 H2O [cytosol] + pp1ab (rep)(1-7073) [cytosol] -> pp1ab-nsp14 (rep)(5903-6429) [cytosol] + nsp10 (rep) [cytosol] + nsp7 (rep) [cytosol] + pp1ab-nsp16 (rep)(6776-7073) [cytosol] + pp1ab-nsp1-4 (rep) [cytosol] + nsp6 (rep) [endoplasmic reticulum membrane] + nsp12 (rep) [cytosol] + nsp9 (rep) [cytosol] + 3CL-PRO (rep) [cytosol] + nsp8 (rep) [cytosol] + Helicase (rep)(5302-5902) [cytosol] + pp1ab-nsp15 (rep)(6430-6775) [cytosol]
Enzyme or catalyst: 3CLp dimer [cytosol], cysteine-type endopeptidase activity (EC 3.4.22.-)
Negative regulators: 3CLp dimer:α-Ketoamides [cytosol]
PMID: 14561748
Follows, from another pathway: mRNA1 is translated to pp1ab
Leads to: step 13, step 7

Step 7: nsp1-4 cleaves itself
The papain-like protease domain of the nsp1-4 fragment alone is sufficient for processing the nsp1/2 and nsp2/3 cleavage sites (Harcourt et al, 2004)
nsp1-4 + 2 H2O -> nsp3-4 + nsp2 + nsp1
Location: cytosol
Enzyme or catalyst: pp1a-nsp1-4, cysteine-type endopeptidase activity (EC 3.4.22.-)
Where:
  nsp1-4 = any of pp1a-nsp1-4, pp1ab-nsp1-4 (rep)
  nsp3-4 = any of pp1a-nsp3-4, pp1ab-nsp3-4 (rep)
  nsp2 = any of nsp2 (1a), nsp2 (rep)
  nsp1 = any of nsp1 (1a), nsp1 (rep)
PMID: 15564471
Leads to: step 8
Leads on, in another pathway, to: SARS-CoV-1 nsp1 binds to RCAN3; SARS-CoV-1 nsp1 binds to PPIase; SARS-CoV-1 nsp1 binds to 40S ribosomal subunit

Step 8: nsp3-4 is glycosylated
To process the nsp3/4 cleavage site, PL-PRO and, presumably, nsp3-4 need to be glycosylated and localized to a membrane (Harcourt et al, 2004)
nsp3-4 [cytosol] + a nucleotide sugar [cytosol] -> nucleoside 5'-diphosphate(3-) [cytosol] + N-glycan nsp3-4 [endoplasmic reticulum membrane] + H+ [cytosol]
Where:
  a nucleotide sugar = nucleotide-sugar
  N-glycan nsp3-4 = any of N-glycan pp1a-nsp3-4, N-glycan pp1ab-nsp3-4 (rep)
  N-glycan pp1a-nsp3-4: with N-glycosylated residue
  N-glycan pp1ab-nsp3-4 (rep): with N-glycosylated residue
PMID: 15564471
Leads to: step 9

Step 9: nsp3-4 cleaves itself
To process the nsp3/4 cleavage site, PL-PRO and, presumably, nsp3-4 need to be glycosylated and localized to a membrane (Harcourt et al, 2004)
nsp3-4 + H2O -> nsp3 + nsp4
Location: cytosol
Enzyme or catalyst: N-glycan pp1ab-nsp3-4 (rep) [endoplasmic reticulum membrane], cysteine-type endopeptidase activity (EC 3.4.22.-)
Where:
  nsp3 = any of PL-PRO (1a), PL-PRO (rep)
  nsp4 = any of nsp4 (1a), pp1ab-nsp4 (rep)(2741-3240)
PMID: 15564471
Leads to: step 10

Step 10: nsp3 is glycosylated
To process the nsp3/4 cleavage site, PL-PRO and, presumably, nsp3-4 need to be glycosylated and localized to a membrane (Harcourt et al, 2004)
a nucleotide sugar [cytosol] + nsp3 [cytosol] -> nucleoside 5'-diphosphate(3-) [cytosol] + N-glycan nsp3 [endoplasmic reticulum membrane] + H+ [cytosol]
Where:
  N-glycan nsp3 = any of PL-PRO (1a) {N-glycosylated residue}, PL-PRO (rep) {N-glycosylated residue}
PMID: 15564471
Leads to: step 11
Leads on, in another pathway, to: Nsp3, nsp4, and nsp6 produce replicative organelles

Step 11: nsp3 cleaves nsp1-4
Glycosylated nsp3 (papain-like protease) cleaves the N-proximal polyprotein regions at three sites (Thiel et al, 2003; Harcourt et al, 2004)
nsp1-4 + 3 H2O -> nsp3 + nsp2 + nsp1 + nsp4
Location: cytosol
Enzyme or catalyst: N-glycan nsp3 [endoplasmic reticulum membrane], cysteine-type endopeptidase activity (EC 3.4.22.-)
PMID: 12917450, 15564471
Leads to: step 12
Leads on, in another pathway, to: SARS-CoV-1 nsp3 binds to IRF3

Step 12: nsp4 is glycosylated
Part of nsp4 protein becomes N-glycosylated and gets recruited to the replication complexes in infected cells (Oostra et al, 2007)
a nucleotide sugar [cytosol] + nsp4 [cytosol] -> nucleoside 5'-diphosphate(3-) [cytosol] + N-glycan nsp4 [endoplasmic reticulum membrane] + H+ [cytosol]
Where:
  N-glycan nsp4 = any of 1a (2741-3240) {N-glycosylated residue at 2871}, N-glycan pp1ab-nsp4 (rep)(2741-3240) {N-glycosylated residue at 2871}
PMID: 17855519
Leads on, in another pathway, to: Nsp3, nsp4, and nsp6 produce replicative organelles

Step 13: nsp9 forms a homodimer
Formation of the nsp9 dimer is necessary for viral viabilit. While the dimer retains only a slight advantage over the monomer in RNA binding the nsp9 monomer does not function in vivo, probably because of the correct positioning of RNA in the replication complex requiring a properly dimerized nsp9 (Miknis et al, 2009)0
2 nsp9 -> nsp9 dimer
Location: cytosol
Where:
  nsp9 = any of nsp9 (1a), nsp9 (rep)
  nsp9 dimer = complex of 2 nsp9
PMID: 19153232

Step 14: 3CLp dimer binds α-Ketoamides
The rep proteases that are essential for viral polyprotein processing by the coronaviruses and enteroviruses exhibit a strong preference for substrates containing Gln at P1 position, and share an active-site conformation that engages the substrate's P1 residue. Compound 11r and compound 13b are peptidomimetic α-ketoamides that function as high-affinity non-cleavable substrate analogues and thus exhibit antiviral activity against dimeric 3C-like proteinases (C3Lp dimer) of coronaviruses and enteroviruses (Chen et al. 2005, Zhang et al. 2020). Their clinical safety and efficacy in COVID-19 are under investigation.
3CLp dimer -> 3CLp dimer:α-Ketoamides
Location: cytosol
PMID: 32045235, 15507456

Members (0): 
Severe acute respiratory syndrome-related coronavirus genes: 1a, rep

These steps make up the pathway: Maturation of replicase proteins
Reactome R-HSA-9684325

Parent pathway: Translation of Replicase and Assembly of the Replication Transcription Complex

Production of polyprotein fragments (so called replicase proteins) involves the repeated autocleavage of the polyprotein, liberating the two endopeptidases that finally cleave all fragments efficiently. Only nsp3 and nsp4 are post-translationally modified, they are glycosylated (Muramatsu et al, 2015; Harcourt et al, 2004; Oostra et al, 2007)
PMID: 17855519, 27799534, 15564471